Polyphenols may exert their effects by blocking the FLT3 pathway, which subsequently inhibits the PI3K/Akt signaling pathway
The Potential Role of Dietary Polyphenols in the Prevention and Treatment of Acute Leukemia. Fatemeh Fakhar, et al. Nutrients. 2024 Dec;16(23). PMC11643542, F2

Polyphenols may exert their effects by blocking the FLT3 pathway, which subsequently inhibits the PI3K/Akt signaling pathway. FLT3 pathway inhibition can induce cell cycle arrest by increasing P27 levels. Furthermore, they can increase the expression of pro-apoptotic genes and hence induce apoptosis. FLT3: FMS-like tyrosine kinase 3, PI3K: phosphoinositide 3-kinase, AKT: AK strain transforming

Candidate Homo sapiens genes, from OCR of the figure and alias matching: FLT3, PIK3CA, PIK3CB, PIK3CD, PIK3CG, PIK3R3, PIK3R4, PIK3R5, PIK3R6, PIK3R1, PIK3R2, AKT1, AKT2, AKT3, IFI27, PSMD9, ZNRD2, DCTN6, TMED7, H3P23, BCL2, CASP1, CASP2, CASP4, CASP5, CASP6, CASP8, CASP9, CASP10, CASP12, CASP14, CASP3, CASP7
